MNXR174923: oligopeptide-transporting ATPase

Reaction: H(+) (MNXM1) [side 1] + ADP (MNXM40333) [side 1] + Aeruginopeptin 917S-A (MNXM735512) [side 1] + phosphate (MNXM9) [side 1] = ATP (MNXM3) [side 1] + Aeruginopeptin 917S-A (MNXM735512) [side 2] + H2O (WATER) [side 1]
Mass and charge balanced. Transport between compartments.
Compounds:
- H(+) (MNXM1; mnx:PROTON), H, charge 1, SMILES [H+]
- ADP (MNXM40333; chebi:456216), C10H12N5O10P2, charge -3, SMILES NC1=NC=NC2=C1N=CN2[C@@H]1O[C@H](COP(=O)([O-])OP(=O)([O-])[O-])[C@@H](O)[C@H]1O
- Aeruginopeptin 917S-A (MNXM735512; chebi:80076), C54H72N8O15, charge 0, SMILES CC[C@H](C)[C@@H]1NC(=O)[C@H](CC2=CC=C(O)C=C2)N(C)C(=O)[C@H](CC(C)C)N2C(=O)[C@H](CC[C@H]2O)NC(=O)[C@H](CC2=CC=C(O)C=C2)NC(=O)[C@@H](NC(=O)[C@H](CCC(N)=O)NC(=O)[C@H](O)CC2=CC=C(O)C=C2)[C@@H](C)OC1=O
- phosphate (MNXM9; chebi:43474), HO4P, charge -2, SMILES [H]OP(=O)([O-])[O-]
- ATP (MNXM3; chebi:30616), C10H12N5O13P3, charge -4, SMILES NC1=NC=NC2=C1N=CN2[C@@H]1O[C@H](COP(=O)([O-])OP(=O)([O-])OP(=O)([O-])[O-])[C@@H](O)[C@H]1O
- H2O (WATER; mnx:WATER), H2O, charge 0, SMILES [H]O[H]
EC numbers: 3.6.3.23 (Transferred entry: 7.4.2.6)

The same reaction in each source database:
- ModelSEED rxn18610 (oligopeptide-transporting ATPase; 3.6.3.23-RXN.ce.metaexp.CPD-10387_CPD-10387; ATP phosphohydrolase (oligopeptide-importing); oligopeptide permease): H2O [inside] + ATP [inside] + Microcystilide A [outside] = ADP [inside] + Phosphate [inside] + H+ [inside] + Microcystilide A [inside]
